MNXR117987: long-chain-fatty-acid--[acyl-carrier-protein] ligase

Reaction: diphosphate + a stearoyl-[acp] + AMP = octadecanoate + ATP + a soluble [acyl-carrier protein]
Mass and charge balanced.
Compounds:
- diphosphate (MNXM11; chebi:33019), HO7P2, charge -3, SMILES [H]OP(=O)([O-])OP(=O)([O-])[O-]
- a stearoyl-[acp] (MNXM6439; metacycM:Stearoyl-ACPs), C32H59N3O9PS*2, charge -1, SMILES [*]N[C@@H](COP(=O)([O-])OCC(C)(C)[C@@H](O)C(=O)NCCC(=O)NCCSC(=O)CCCCCCCCCCCCCCCCC)C([*])=O
- AMP (MNXM728294; chebi:456215), C10H12N5O7P, charge -2, SMILES NC1=NC=NC2=C1N=CN2[C@@H]1O[C@H](COP(=O)([O-])[O-])[C@@H](O)[C@H]1O
- octadecanoate (MNXM236; chebi:25629), C18H35O2, charge -1, SMILES CCCCCCCCCCCCCCCCCC(=O)[O-]
- ATP (MNXM3; chebi:30616), C10H12N5O13P3, charge -4, SMILES NC1=NC=NC2=C1N=CN2[C@@H]1O[C@H](COP(=O)([O-])OP(=O)([O-])OP(=O)([O-])[O-])[C@@H](O)[C@H]1O
- a soluble [acyl-carrier protein] (MNXM740695; metacycM:ACP), C14H25N3O8PS*2, charge -1, SMILES [*]N[C@@H](COP(=O)([O-])OCC(C)(C)[C@@H](O)C(=O)NCCC(=O)NCCS)C([*])=O
EC numbers: 6.2.1.20 (long-chain-fatty-acid--[acyl-carrier-protein] ligase)

The same reaction in each source database:
- MetaCyc RXN-13268: stearate + a soluble [acyl-carrier protein] + ATP => a stearoyl-[acp] + AMP + diphosphate
